A compound

Properties:
Formula: C21H43N7O17P2
Exact mass: 727.2191
Mol weight: 727.5503

This compound is 3'-Deoxydihydrostreptomycin 3'alpha,6-bisphosphate.
KEGG compound C04709

Cross-references:
PubChem: 7282
ChEBI: 27553
NIKKAJI: J2.753.083D
